FAM135B (family with sequence similarity 135, member B)
Signalling relations curated in SPIKE. Organism: Homo sapiens.

Interacts with: KAT5 (Y2H) [PMID 16169070]